Organism: Escherichia coli
Category: Metabolite Pathway / Metabolic

Summary
Palmitate is synthesized by stepwise condensation of C2 units to a growing acyl chain. Each elongation cycle results in the addition of two carbons to the acyl chain, and consists of four separate reactions. The pathway starts with acetyl-CoA interacting with hydrogen carbonate through an ATP driven acetyl-CoA carboxylase resulting in a phosphate, an ADP , a hydrogen ion and a malonyl-CoA. The latter compound interacts with a holo-[acp] through a malonyl-CoA-ACP transacylase resulting in a CoA and a malonyl-[acp]. This compound interacts with hydrogen ion, acetyl-CoA through a KASIII resulting in a CoA, carbon dioxide and an acetoacetyl-[acp]. The latter compound interacts with a hydrogen ion through a NADPH driven 3-oxoacyl-[acyl-carrier-protein] reductase resulting in an NADP and a (R) 3-Hydroxybutanoyl-[acp](1). This compound is then dehydrated by a 3-hydroxyacyl-[acyl-carrier-protein] dehydratase resulting in the release of water and a crotonyl-[acp](2). The crotonyl-[acp] interacts with a hydrogen ion through a NADH enoyl-[acyl-carrier-protein] reductase(NAD) resulting in NAD and a butyryl-[acp](3). The butyryl-[acp] interacts with a hydrogen ion, a malonyl-[acp] through a KASI resulting in a holo-[acp],carbon dioxide and a 3-oxo-hexanoyl-[acp](4). The 3-oxo-hexanoyl-[acp] interacts with a hydrogen ion through a NADPH driven 3-oxoacyl-[acyl-carrier-protein] reductase resulting in an NADP and a (R) 3-Hydroxyhexanoyl-[acp](1). This compound is then dehydrated by a 3-hydroxyacyl-[acyl-carrier-protein] dehydratase resulting in the release of water and a trans hex-2-enoyl-[acp](2). The trans hex-2-enoyl-[acp] interacts with a hydrogen ion through a NADH enoyl-[acyl-carrier-protein] reductase(NAD) resulting in NAD and a hexanoyl-[acp](3). The hexanoyl-[acp] interacts with a hydrogen ion, a malonyl-[acp] through a KASI resulting in a holo-[acp],carbon dioxide and a 3-oxo-octanoyl-[acp](4). The 3-oxo-octanoyl-[acp] interacts with a hydrogen ion through a NADPH driven 3-oxoacyl-[acyl-carrier-protein] reductase resulting in an NADP and a (R) 3-Hydroxyoctanoyl-[acp](1). This compound is then dehydrated by a 3-hydroxyacyl-[acyl-carrier-protein] dehydratase resulting in the release of water and a trans oct-2-enoyl-[acp](2). The trans oct-2-enoyl-[acp] interacts with a hydrogen ion through a NADH enoyl-[acyl-carrier-protein] reductase(NAD) resulting in NAD and a octanoyl-[acp](3). The octanoyl-[acp] interacts with a hydrogen ion, a malonyl-[acp] through a KASI resulting in a holo-[acp],carbon dioxide and a 3-oxo-decanoyl-[acp](4). The 3-oxo-decanoyl-[acp] interacts with a hydrogen ion through a NADPH driven 3-oxoacyl-[acyl-carrier-protein] reductase resulting in an NADP and a (R) 3-Hydroxydecanoyl-[acp](1). This compound is then dehydrated by a 3-hydroxyacyl-[acyl-carrier-protein] dehydratase resulting in the release of water and a trans-delta2-decenoyl-[acp](2). The a trans-delta2-decenoyl-[acp] interacts with a hydrogen ion through a NADH enoyl-[acyl-carrier-protein] reductase(NAD) resulting in NAD and a decanoyl-[acp](3). The decanoyl-[acp] interacts with a malonyl-[acp] through a KASI resulting in a holo-[acp],carbon dioxide and a 3-oxo-dodecanoyl-[acp](4). The 3-oxo-dodecanoyl-[acp ]interacts with a hydrogen ion through a NADPH driven 3-oxoacyl-[acyl-carrier-protein] reductase resulting in an NADP and a (R) 3-Hydroxydodecanoyl-[acp](1). This compound is then dehydrated by a 3-hydroxyacyl-[acyl-carrier-protein] dehydratase resulting in the release of water and a trans dodec-2-enoyl-[acp](2). The trans dodec-2-enoyl-[acp] interacts with a hydrogen ion through a NADH enoyl-[acyl-carrier-protein] reductase(NAD) resulting in NAD and a dodecanoyl-[acp](3). This compound can either react with water spontaneously resulting in a hydrogen ion, a holo-[acp] and a dodecanoic acid or it interacts with a hydrogen ion, a malonyl-[acp] through a KASI resulting in a holo-[acp],carbon dioxide and a 3-oxo-myristoyl-[acp](4). The 3-oxo-myristoyl-[acp] interacts with a hydrogen ion through a NADPH driven 3-oxoacyl-[acyl-carrier-protein] reductase resulting in an NADP and a (3R) 3-Hydroxymyristoyl-[acp](1). This compound is then dehydrated by a 3-hydroxyacyl-[acyl-carrier-protein] dehydratase resulting in the release of water and a trans tetradec-2-enoyl-[acp](2). This compound interacts with a hydrogen ion, through a NADH-driven KASI resulting in a NAD and a myristoyl-[acp]. Myristoyl-[acp] with a hydrogen ion, a malonyl-[acp] through a KASI resulting in a holo-[acp],carbon dioxide and a 3-oxo-palmitoyl-[acp](4). The 3-oxo-palmitoyl-[acp] interacts with a hydrogen ion through a NADPH driven 3-oxoacyl-[acyl-carrier-protein] reductase resulting in an NADP and a (3R) 3-Hydroxypalmitoyl-[acp](1). This compound is then dehydrated by a 3-hydroxyacyl-[acyl-carrier-protein] dehydratase resulting in the release of water and a trans hexadecenoyl-[acp](2). The trans hexadecenoyl-[acp] interacts with a hydrogen ion through a NADH enoyl-[acyl-carrier-protein] reductase(NAD) resulting in NAD and a palmitoyl-[acp](3). Palmitoyl then reacts with water spontaneously resulting in a hydrogen ion, a holo-[acp] and palmitic acid. No integral membrane protein required for long chain fatty acid uptake has been identified in E. coli. The transport of long chain fatty acids across the cytoplasmic membrane is dependent on fatty acyl-CoA synthetase. An energised membrane is necessary for fatty acid transport and it has been suggested that uncharged fatty acids flip across the inner membrane by diffusion.

Reactions
1. Hydrogen carbonate + Acetyl-CoA + Adenosine triphosphate => Adenosine diphosphate + Hydrogen Ion + Phosphate + Malonyl-CoA; catalysed by acetyl-CoA carboxylase (accC, accD, accA, accB); EC 6.4.1.2
2. a holo-[acyl-carrier protein] + Malonyl-CoA => Coenzyme A + a malonyl-[acp]; catalysed by Malonyl CoA-acyl carrier protein transacylase (fabD); EC 2.3.1.39
3. a malonyl-[acp] + Hydrogen Ion + Acetyl-CoA => Coenzyme A + Carbon dioxide + acetoacetyl-[acp]; catalysed by KASIII (fabH); EC 2.3.1.180
4. Hydrogen Ion + acetoacetyl-[acp] + NADPH => (R)-3-hydroxybutanoyl-[acp] + NADP; catalysed by 3-oxoacyl-[acyl-carrier-protein] reductase (fabG); EC 1.1.1.100
5. (R)-3-hydroxybutanoyl-[acp] => Water + crotonyl-[acp]; catalysed by (3R)-hydroxymyristoyl-[acyl-carrier-protein] dehydratase (fabZ); EC 4.2.1.59
6. NADH + Hydrogen Ion + crotonyl-[acp] => butyryl-[acp] + NAD; catalysed by enoyl-[acyl-carrier-protein] reductase(NAD) (fabI); EC 1.3.1.9
7. butyryl-[acp] + a malonyl-[acp] + Hydrogen Ion => a holo-[acyl-carrier protein] + Carbon dioxide + 3-oxo-hexanoyl-[acp]; catalysed by KASI (fabB); EC 2.3.1.41
8. Hydrogen Ion + NADPH + 3-oxo-hexanoyl-[acp] => (R)-3-hydroxyhexanoyl-[acp] + NADP; catalysed by 3-oxoacyl-[acyl-carrier-protein] reductase (fabG); EC 1.1.1.100
9. (R)-3-hydroxyhexanoyl-[acp] => Water + trans hex-2-enoyl-[acp]; catalysed by (3R)-hydroxymyristoyl-[acyl-carrier-protein] dehydratase (fabZ); EC 4.2.1.59
10. NADH + Hydrogen Ion + trans hex-2-enoyl-[acp] => NAD + hexanoyl-[acyl-carrier-protein]; catalysed by enoyl-[acyl-carrier-protein] reductase(NAD) (fabI); EC 1.3.1.9
11. a malonyl-[acp] + Hydrogen Ion + hexanoyl-[acyl-carrier-protein] => a holo-[acyl-carrier protein] + 3-oxo-octanoyl-[acp] + Carbon dioxide; catalysed by KASI (fabB); EC 2.3.1.41
12. 3-oxo-octanoyl-[acp] + Hydrogen Ion + NADPH => NADP + (R)-3-hydroxyoctanoyl-[acp]; catalysed by 3-oxoacyl-[acyl-carrier-protein] reductase (fabG); EC 1.1.1.100
13. (R)-3-hydroxyoctanoyl-[acp] => Water + trans oct-2-enoyl-[acp]; catalysed by 3-hydroxy-acyl-[acyl-carrier-protein] dehydratase (fabZ); EC 4.2.1.59
14. NADH + Hydrogen Ion + trans oct-2-enoyl-[acp] => NAD + Octanoyl-[acyl-carrier protein]; catalysed by enoyl-[acyl-carrier-protein] reductase(NAD) (fabI); EC 1.3.1.9
15. a malonyl-[acp] + Hydrogen Ion + Octanoyl-[acyl-carrier protein] => a holo-[acyl-carrier protein] + 3-oxo-decanoyl-[acp] + Carbon dioxide; catalysed by KASI (fabB); EC 2.3.1.41
16. 3-oxo-decanoyl-[acp] + Hydrogen Ion + NADPH => NADP + an (R)-3-hydroxydecanoyl-[acp]; catalysed by 3-oxoacyl-[acyl-carrier-protein] reductase (fabG); EC 1.1.1.100
17. an (R)-3-hydroxydecanoyl-[acp] => Water + a trans-Δ2-decenoyl-[acp]; catalysed by (3R)-hydroxymyristoyl-[acyl-carrier-protein] dehydratase (fabZ); EC 4.2.1.59
18. NADH + a trans-Δ2-decenoyl-[acp] + Hydrogen Ion => NAD + decanoyl-[acp]; catalysed by enoyl-[acyl-carrier-protein] reductase(NAD) (fabI); EC 1.3.1.9
19. a malonyl-[acp] + decanoyl-[acp] => a holo-[acyl-carrier protein] + Carbon dioxide + 3-oxo-dodecanoyl-[acp]; catalysed by KASI (fabB); EC 2.3.1.41
20. Hydrogen Ion + NADPH + 3-oxo-dodecanoyl-[acp] => NADP + (R)-3-hydroxydodecanoyl-[acp]; catalysed by 3-oxoacyl-[acyl-carrier-protein] reductase (fabG); EC 1.1.1.100
21. (R)-3-hydroxydodecanoyl-[acp] => trans dodec-2-enoyl-[acp] + Water; catalysed by (3R)-hydroxymyristoyl-[acyl-carrier-protein] dehydratase (fabZ); EC 4.2.1.59
22. trans dodec-2-enoyl-[acp] + NADH + Hydrogen Ion => NAD + dodecanoyl-[acp]; catalysed by enoyl-[acyl-carrier-protein] reductase(NAD) (fabI); EC 1.3.1.9
23. Water + dodecanoyl-[acp] => a holo-[acyl-carrier protein] + Hydrogen Ion + Dodecanoate (N-C12:0)
24. a malonyl-[acp] + Hydrogen Ion + dodecanoyl-[acp] => a holo-[acyl-carrier protein] + Carbon dioxide + 3-oxo-myristoyl-[acp]; catalysed by KASI (fabB); EC 2.3.1.41
25. Hydrogen Ion + NADPH + 3-oxo-myristoyl-[acp] => NADP + (3R)-3-hydroxymyristoyl-[acp]; catalysed by 3-oxoacyl-[acyl-carrier-protein] reductase (fabG); EC 1.1.1.100
26. (3R)-3-hydroxymyristoyl-[acp] => Water + trans tetradec-2-enoyl-[acp]; catalysed by 3-hydroxy-acyl-[acyl-carrier-protein] dehydratase (fabZ); EC 4.2.1.59
27. NADH + Hydrogen Ion + trans tetradec-2-enoyl-[acp] => NAD + myristoyl-[acp]; catalysed by KASI (fabB); EC 2.3.1.41
28. a malonyl-[acp] + Hydrogen Ion + myristoyl-[acp] => 3-oxo-palmitoyl-[acp] + a holo-[acyl-carrier protein] + Carbon dioxide; catalysed by KASI (fabB); EC 2.3.1.41
29. 3-oxo-palmitoyl-[acp] + Hydrogen Ion + NADPH => NADP + (R)-3-hydroxypalmitoyl-[acp]; catalysed by 3-oxoacyl-[acyl-carrier-protein] reductase (fabG); EC 1.1.1.100
30. (R)-3-hydroxypalmitoyl-[acp] => Water + trans hexadecenoyl-[acp]; catalysed by (3R)-hydroxymyristoyl-[acyl-carrier-protein] dehydratase (fabZ); EC 4.2.1.59
31. NADH + Hydrogen Ion + trans hexadecenoyl-[acp] => NAD + palmitoyl-[acp]; catalysed by enoyl-[acyl-carrier-protein] reductase(NAD) (fabI); EC 1.3.1.9
32. Water + palmitoyl-[acp] => a holo-[acyl-carrier protein] + Palmitic acid + Hydrogen Ion
33. Transport: Palmitic acid [Extracellular Space] => Palmitic acid [Periplasmic Space]
34. Transport: Palmitic acid [Periplasmic Space] => Palmitic acid [Cytosol]

Linked pathways
Glycolysis and Pyruvate Dehydrogenase (SMP0000807) via Acetyl-CoA; Lipoic Acid Metabolism (SMP0000793) via Octanoyl-[acyl-carrier protein]

Proteins
3-oxoacyl-[acyl-carrier-protein] synthase 1 (fabB, P0A953); Enoyl-[acyl-carrier-protein] reductase [NADH] (fabI, P0AEK4); 3-oxoacyl-[acyl-carrier-protein] reductase (fabG, P0AEK2); 3-oxoacyl-[acyl-carrier-protein] synthase 3 (fabH, P0A6R0); Acetyl-coenzyme A carboxylase carboxyl transferase subunit beta (accD, P0A9Q5); Malonyl CoA-acyl carrier protein transacylase (fabD, P0AAI9); Biotin carboxyl carrier protein of acetyl-CoA carboxylase (accB, P0ABD8); Acetyl-coenzyme A carboxylase carboxyl transferase subunit alpha (accA, P0ABD5); (3R)-hydroxymyristoyl-[acyl-carrier-protein] dehydratase (fabZ, P0A6Q6); trans dodec-2-enoyl-[acp]; trans tetradec-2-enoyl-[acp]; trans hexadecenoyl-[acp]; palmitoyl-[acp]; trans oct-2-enoyl-[acp]; trans hex-2-enoyl-[acp]; (R)-3-hydroxydodecanoyl-[acp]; (3R)-3-hydroxymyristoyl-[acp]; hexanoyl-[acyl-carrier-protein]; myristoyl-[acp]; Octanoyl-[acyl-carrier protein]; (R)-3-hydroxybutanoyl-[acp]; crotonyl-[acp]; decanoyl-[acp]; dodecanoyl-[acp]; butyryl-[acp]; a trans-Δ2-decenoyl-[acp]; acetoacetyl-[acp]; an (R)-3-hydroxydecanoyl-[acp]; 3-oxo-palmitoyl-[acp]; 3-oxo-decanoyl-[acp]; 3-oxo-dodecanoyl-[acp]; 3-oxo-hexanoyl-[acp]; 3-oxo-myristoyl-[acp]; 3-oxo-octanoyl-[acp]; (R)-3-hydroxyhexanoyl-[acp]; (R)-3-hydroxyoctanoyl-[acp]; (R)-3-hydroxypalmitoyl-[acp]; Biotin carboxylase (accC, P24182)

Metabolites
Acetyl-CoA; Adenosine diphosphate; Adenosine triphosphate; Carbon dioxide; Coenzyme A; Dodecanoate (N-C12:0); Hydrogen Ion; Hydrogen carbonate; Malonyl-CoA; NAD; NADH; NADP; NADPH; Octanoyl-[acyl-carrier protein]; Palmitic acid; Phosphate; Water; a holo-[acyl-carrier protein]; a malonyl-[acp]

References
PMID 12882974, PMID 1355089, PMID 9339543, PMID 9278503

Pathway: Palmitate Biosynthesis 2 (SMP0002058, PW002044)